Organism: Shewanella sp. (strain ANA-3)

Sub-pathway: UDP from UMP (UMPK route)
Step 1 of 1: Uridylate kinase, gene pyrH (Shewana3_2813), UniProt A0KZ21, EC 2.7.4.22
  UMP + ATP = UDP + ADP [RHEA:24400]
  Regulation: Allosterically activated by GTP. Inhibited by UTP.
  Location: Cytoplasm
  Evidence for the pathway: by sequence model

Sub-pathway: CTP from UDP
Step 2 of 2: CTP synthase, gene pyrG (Shewana3_1115), UniProt A0KU81, EC 6.3.4.2
  UTP + L-glutamine + ATP + H2O = CTP + L-glutamate + ADP + phosphate + 2 H(+) [RHEA:26426]
  L-glutamine + H2O = L-glutamate + NH4(+) [RHEA:15889]
  UTP + NH4(+) + ATP = CTP + ADP + phosphate + 2 H(+) [RHEA:16597]
  Regulation: Allosterically activated by GTP, when glutamine is the substrate; GTP has no effect on the reaction when ammonia is the substrate. The allosteric effector GTP functions by stabilizing the protein conformation that binds the tetrahedral intermediate(s) formed during glutamine hydrolysis. Inhibited by the product CTP, via allosteric rather than competitive inhibition.
  Evidence for the pathway: by sequence model

Pathway: CTP biosynthesis via de novo pathway (pyrimidine metabolism) in Shewanella sp. (strain ANA-3).
